Target: PNMT
Organism: Homo sapiens
Identifier: P11086
Protein name: Phenylethanolamine N-methyltransferase

Regulation collected from pathway and interaction resources:
- EGR1 (Early growth response protein 1) induces transcription of PNMT [ExTRI, GEREDB, NTNU.Curated, PAZAR, TFactS, DoRothEA confidence D; PMID 11259503, 12021400, 12694408, 16926281, 19220706, 19539715, 20654592, 21046459, 7615530, 7744747, 8063705, 8858914, 9254668, 9795195]
- SP1 (Transcription factor Sp1) induces transcription of PNMT [ExTRI, GEREDB, NTNU.Curated, TFactS; PMID 10085109, 12694408, 14573768, 16926281, 19220706, 19539715, 20654592, 21046459, 7615530]
- NR3C1 (Glucocorticoid receptor) induces transcription of PNMT [ENCODE-proximal, ExTRI, NTNU.Curated; PMID 12021400, 15240394, 19539715, 9795195]
- TFAP2A (Transcription factor AP-2-alpha) induces transcription of PNMT [ExTRI, NTNU.Curated; PMID 12021400, 19539715, 9795195]
- MAZ (Myc-associated zinc finger protein) induces transcription of PNMT [ExTRI, NTNU.Curated; PMID 10085109, 14573768]

Intercellular roles and location: intracellular, receptor